Organism: Bryantella formatexigens DSM 14469
Source: RegPrecise 3
Regulator type: Transcription factor
Size: 1 genes in 1 operons
Method: comparative genomics reconstruction; positions are relative to the first gene's start codon

Regulated operons:
Operon pdxU
  Site: AACTGGACT-(15)-AACTGGACA-(8)-TATCCGGAT at -125 (score 10)
  pdxU (BRYFOR_03586): Substrate-specific component PdxU of predicted pyridoxin-related ECF transporter

Regulon: PdxR regulon
Biological process: Pyridoxine biosynthesis
Effector: Pyridoxal-5-phosphate
Regulator family: GntR/MocR
Regulator locus tag: BRYFOR_00578
Regulog: PdxR - Clostridia-3
